Caption: Acid-related and general stress response of S. enterica when grown with SCCA and SCALC. (A) Heatmap showed the log2fold change of differentially expressed genes (FDR < 0.05) relating to degradation of nitrate and sulfate, and biosynthesis of amino acids. (B) Schematic diagram of the associated pathways and genes for the degradation of nitrate and sulfate, and the metabolism of glutamine, glutamate, arginine, lysine and cysteine in S. enterica
Paper: Structural properties of short-chain carboxylic acids and alcohols relate to the molecular and physiological response of Salmonella enterica in an acidic environment. Ker-Sin Ng, et al. Appl Microbiol Biotechnol. 2025 Oct 31;109(1). PMC12578762, F5
Pathway figure: Acid-related and general stress response of S
